phylloquinol biosynthesis

Organism: Arabidopsis thaliana
Source: AraCyc PMN 17

Identifier: PWY-5027
Pathway class: Phylloquinol Biosynthesis; Vitamin Biosynthesis
References: PMID 8626063, 15686525, 10722690, 11772039, 11470786, 15681848, 805522, 26023160, 19321747

Summary:
Supporting evidence for this pathway in Arabidopsis thaliana col: This pathway is on the list of Common Viridiplantae Pathways (CVP) generated for the COMET project, which includes pathways that are thought to be present in all or most Viridiplantae species including algae. All UPP pathways are automatically imported into databases regardless of Pathologic predictions. Summary from MetaCyc: General Background The naphtoquinones phylloquinone and phylloquinol are both designated as vitamin K1. The former acts as electron transfer cofactor (known as A1) of photosystem I (PS I) in higher plants and cyanobacteria. It is very similar to a menaquinone (vitamin K2), a naphthoquinone which is common in non-photosynthetic microbes, in which it serves in anaerobic electron transport systems [PMID 8626063]. The only difference between phyloquinone and menaquinone is in the polyprenyl tail. Menaquinones contain 1-14 isoprene units, while phyloquinone contains a phytyl side chain of 4 units [PMID 15686525]. Phylloquinone was given the name vitamin K by Dam in 1935 and was first isolated in 1939 from alfalfa [PMID 805522]. It has been found that phylloquinone is not absolutely required for efficient electron transfer in PS I [PMID 10722690]. In Synechocystis sp. PCC 6803 benzoquinones such as plastoquinone-9, which usually act as secondary electron acceptors in PS II [PMID 11470786, 15681848], can efficiently replace phylloquinone in the A1-site of PS I as a one-electron cofactor. However, as shown in an Arabidopsis mutant the deficiency of phylloquinone causes distortions in the thylakoid structure of chloroplasts, may abolish PS I, and affects the functionality of PS II [PMID 15686525]. The biosynthesis of phylloquinone was studied in detail in the cyanobacterium Synechocystis sp. PCC 6803 and the genes encoding enzymes of this pathway were identified by comparison with genes encoding enzymes of the menaquinone biosynthetic pathway in Escherichia coli (see superpathway of menaquinol-8 biosynthesis I) [PMID 8626063]. With the isolation and functional confirmation of the homolog genes in Synechocystis encoding for phytyl transferase, 1,4-dihydroxy-2-naphthoate synthase [PMID 10722690], 2-phytyl-1,4-naphthoquinone methyltransferase [PMID 11772039], SHCHC synthase and o-succinylbenzoic acid-CoA synthase most of the enzymatic steps of the phylloquinone bisoynthesis have been determined and proven to be highly identical with those in the menaquinone biosynthesis. About This Pathway The enzymatic steps involved in the biosynthesis of phylloquinone in cyanobacteria and plants are similar to the biosynthetic route leading to the microbial complement menaquinone. The discernible step between phylloquinone and menaquinone biosynthesis is the prenylation step. EC 2.5.1.130 catalyzes the attachment of a C-20 phytyl side chain leading to demethylphylloquinone [PMID 15686525], whereas microbial DHNA prenyltransferases attache a multiprenyl side chain, forming demethylmenaquinones. It has been demonstrated that the final step of the pathway, a transmethylation reaction to form phylloquinol, depends on the oxidation state of the penultimate substrate. Only this reduced (quinol) substrate is able to accept the electrons from the electrophilic S-adenosyl-L-methionine for the transmethylation. This led to the discovery that one more reaction was inserted in between demethylphylloquinone and the final product phylloquinol. This reaction is catalyzed by type II NAD(P)H dehydrogenases in both Arabidopsis thaliana and the cyanobacterium Synechocystis sp. PCC 6803 encoded by NDC1 and ndbB, respectively (now classified as EC 1.6.5.12). Mutants lacking this enzyme accumulate demethylphylloquinone [PMID 26023160]. This indicates that the pathway intermediates prior to this step are in the quinone form, since they require reduction by EC 1.6.5.12. Thus 1,4-dihydroxy-2-naphthoate, or an earlier intermediate, must be oxidized to a qunone form such as 2-carboxy-1,4-naphthoquinone by an unknown process prior to the phytyl chain attachment. In general, the intermediates of the phylloquinol biosynthesis including in-feeding pathways such as 2-carboxy-1,4-naphthoquinol biosynthesis are depicted in their dihydroxy conformation, for example see 1,4-dihydroxy-2-naphthoate and 1,4-dihydroxy-2-naphthoyl-CoA, although the latter has been shown to be used in vitro in its diketo form [PMID 19321747]. However, the study on the dehydrogenases of Arabidopsis and Synechocystis provide evidence that demethylphylloquinone and probably any other preceding intermediates occur in their diketo instead of the dihydroxy form.

Reaction steps:
1. 1,4-dihydroxy-2-naphthoate + an oxidized electron acceptor => 2-carboxy-1,4-naphthoquinone + a reduced electron acceptor (RXN-17066)
   no enzyme is linked to this step in the database
2. 2-carboxy-1,4-naphthoquinone + phytyl pyrophosphate + H+ => demethylphylloquinone + pyrophosphate + CO2 (EC 2.5.1.130; RXN-7568)
   enzyme: DHNA phytyl transferase, encoded by ABC4 (AT1G60600); evidence: PMID 15686525, 10722690. Note: A cDNA encoding the DHNA phytyltransferase (ABC4) was isolated from Arabidopsis thaliana catalyzing the prenylation of 1,4-dihydroxy-2-naphtoic acid (DHNA) to form demethylphylloquinone. An Arabidopsis T-DNA mutant was used to confirm the gene locus (At1g60600). The phylloquinone deficient plant had pale-green leaves containing smaller chloroplasts with a distorted thylakoid structure. In addition the mutant plant lacked PS I and showed partial defects of PS II due to a significant decrease of plastoquinone [PMID 15686525]. This has been discussed as the reason that in contrast to Synechocystis sp. PCC6803 [PMID 10722690] the recruitment of plastoquinone into the A1 site of PS I did not occur in the Arabidopsis mutant. The re-insertion of the gene (ABC4) complemented the mutant plant and restored the wild type appearance [PMID 15686525].
3. demethylphylloquinone + NADPH + H+ => demethylphylloquinol + NADP+ (EC 1.6.5.12; RXN-17007)
   enzyme: demethylphylloquinone reductase, encoded by AT5G08740
4. S-adenosyl-L-methionine + demethylphylloquinol => phylloquinol + S-adenosyl-L-homocysteine + H+ (EC 2.1.1.329; RXN-7569)
   enzyme: 2-phytyl-1,4-naphthoquinone methyltransferase, encoded by AT1G23360; located in chloroplast; evidence: PMID 17082184. Note: This enzyme was originally uncovered based on sequence similarity to the menG enzyme that performs the same function in E.coli [PMID 17082184]. Expression of this gene restored the ability of the Synechocystis menG (sll1653) knock-out mutant to produce phylloquinone. And, studies of an Arabidopsis meng mutant showed that levels of the substrate, 2-phytyl-1,4-naphthoquinone, increased in the mutant background, whereas levels of the product, phlloquinone, decreased, further confirming the activity of this enzyme [PMID 17082184]. Arabidopsis plants lacking this enzymatic function appear to have fewer Photosystem I reaction centers under high light and reduced Photosystem II quantum yield [PMID 17082184].

Genes (5): ABC4, NDC1, MENG, AT3G15530, AT5G54400
